Organism: Escherichia coli str. K-12 substr. MG1655
Source: Abasy Atlas
Method: natural decomposition of the regulatory network into locally independent modules

Genes:
- YefM-YoeB
- yefM: YefM antitoxin of the YoeB-YefM toxin-antitoxin pair and DNA binding transcriptional repressor
- yoeB: toxin of the YoeB-YefM toxin-antitoxin pair

Regulatory module: Module M55: mRNA catabolic process
Enriched processes: mRNA catabolic process (GO:0006402, q = 4.8e-02); single-species biofilm formation (GO:0044010, q = 8.5e-04); negative regulation of translational initiation (GO:0045947, q = 3.0e-02)
